MNXR103968: Prostaglandin-A1 Delta-Isomerase

Reaction: prostaglandin C1 (MNXM1108268) = prostaglandin B1 (MNXM78287)
Mass and charge balanced.
Compounds:
- prostaglandin C1 (MNXM1108268; chebi:57399), C20H31O4, charge -1, SMILES CCCCC[C@H](O)/C=C/C1=CCC(=O)[C@@H]1CCCCCCC(=O)[O-]
- prostaglandin B1 (MNXM78287; chebi:133393), C20H31O4, charge -1, SMILES CCCCC[C@H](O)/C=C/C1=C(CCCCCCC(=O)[O-])C(=O)CC1

The same reaction in each source database:
- BiGG RE3565C (Prostaglandin-A1 Delta-Isomerase): Prostaglandin-b1 = Prostaglandin C1(1-)
- Rhea 50552: prostaglandin C1 = prostaglandin B1
- VMH RE3565C: prostaglandin C1(1-) => prostaglandin-b1
